GSTZ1 (glutathione transferase zeta 1)
Signalling relations curated in SPIKE. Organism: Homo sapiens.

- Interacts with: ABL1 [PMID 17474147]; GRB2 [PMID 17474147]; GSTZ1 (Y2H) [PMID 16189514]; GSTZ1 (Y2H) [PMID 16189514]; SLK [PMID 17474147]; NCK1 [PMID 17474147]; MTTP [PMID 17474147]; FYN [PMID 17474147]; KLHL8 (IP) [PMID 16713569]